ibaG-murA
Escherichia coli K-12 MG1655, RegulonDB 14.5

Location: 3335235-3336803, reverse strand
Promoter sequences: the transcription start is the capital letter

Genes in order:
1. ibaG (b3190): acid stress protein IbaG
2. murA (b3189): UDP-N-acetylglucosamine 1-carboxyvinyltransferase

Transcription units:
- murA. Weak evidence.
- ibaG, from promoter ibaGp2 (sigma24), start -83 from ibaG, sequence tatggcgttaaccgcctgtccggcaaacctgcctgcaagtcgagccttgtctgatttatcAgcgaggctttttgcttattt; activated by MlrA. Weak evidence.
- ibaG, murA, from promoter ibaGp1, start -30 from ibaG, sequence atttatcagcgaggctttttgcttatttatgccagcgcaactttgctctaagatgtttcgCtggtttattaactgatgatt. Strong evidence, PMID 22534295.
